multiple organisms: enzymatic reactions outside pathways, EC 2.7 (part 1 of 2)

Source: MetaCyc

Reactions (part 1 of 2):
- GDP-α-D-glucose + phosphate <=> α-D-glucopyranose 1-phosphate + GDP + H+ (EC 2.7.7.69, 2.7.7.78; RXN-12486)
   enzyme: GDP-D-glucose phosphorylase [Homo sapiens], encoded by C15orf58 (Q6ZNW5)
- diphosphate + ADP-D-ribose => ATP + D-ribose 5-phosphate + H+ (EC 2.7.7.96; RXN-17997)
   enzyme: ADP-D-ribose pyrophosphorylase [Homo sapiens], encoded by NUDT5 (HSPC115)
- ATP + [6-O-phospho-α-glucan] + H2O => 3-O-phospho-[6-O-phospho-α-glucan] + AMP + phosphate + 2 H+ (EC 2.7.9.5; 2.7.9.5-RXN)
   enzyme: phosphoglucan, water dikinase [Arabidopsis thaliana], encoded by PWD (At5g26570); located in chloroplast
- a single-stranded RNA + phosphate <=> a single-stranded RNA + a nucleoside diphosphate (EC 2.7.7.8; 2.7.7.8-RXN)
   enzyme: polynucleotide phosphorylase [Escherichia coli], encoded by pnp (b3164); cofactors: Mg2+; inhibited by 6-azauridine diphosphate; located in cytosol
- D-myo-inositol (1,4,5,6)-tetrakisphosphate + ATP => H+ + D-myo-inositol (1,2,4,5,6)-pentakisphosphate + ADP (EC 2.7.1.-; RXN-7182)
   enzyme: D-myo-inositol (1,4,5,6)-tetrakisphosphate 2-kinase, gene not recorded (protein polyphosphate 2-kinase)
   enzyme: Ins(1,4,5,6)P4 2-kinase, gene not recorded
   enzyme: enzyme [Arabidopsis thaliana], encoded by IPK1
- ATP + amicoumacin B => ADP + amicoumacin B 2-phosphate + H+ (EC 2.7.1.230; RXN-20942)
   enzyme: amicoumacin B kinase [Bacillus subtilis], encoded by yerI (BSU06640)
- a maltodextrin + ATP + H2O <=> a 6-phosphogluco-maltodextrin + AMP + phosphate (EC 2.7.9.4; RXN-12201)
   enzyme: glucan, water dikinase [Arabidopsis thaliana], encoded by GWD (At1g10760); located in chloroplast
- GTP + sisomicin => sisomicin 2''-phosphate + GDP + H+ (EC 2.7.1.190; RXN-16736)
   enzyme: sisomicin 2''- phosphotransferase [Enterococcus faecalis], encoded by aacA-aphD (EF_A0061)
- H+ + oxidized factor 420-2 + ATP => coenzyme F390-A + diphosphate (EC 2.7.7.M12; RXN-9385)
   enzyme: coenzyme F390-A synthetase [Methanothermobacter marburgensis], encoded by ftsA (Q50751)
- hygromycin-B + ATP => 7''-O-phosphohygromycin B + ADP + H+ (EC 2.7.1.119; HYGROMYCIN-B-KINASE-RXN)
   enzyme: hygromycin-B 7''-O-kinase [Streptomyces hygroscopicus], encoded by hyg (P09979)
- H+ + thiamine diphosphate + ADP <=> adenosine thiamine triphosphate + phosphate (EC 2.7.7.-; RXN0-5291)
   enzyme: ThDP adenylyl transferase, gene not recorded; cofactors: Mn2+
- H+ + ATP + ADP => P1,P3-bis(5'-adenosyl) triphosphate + diphosphate (EC 2.7.7.-; RXN0-5209)
   enzyme: Ap3A synthetase [Escherichia coli], encoded by lysU (b4129); cofactors: L-lysine; activated by Zn2+; located in cytosol
- ATP + (2E,6E)-farnesol => ADP + (2E,6E)-farnesyl phosphate + H+ (EC 2.7.1.216; RXN-12304)
   enzyme: farnesol kinase [Arabidopsis thaliana], encoded by FOLK (At5g58560)
- a single stranded DNA + a ribonucleoside triphosphate => ssDNA/pppN(pN)n-1 hybrid + diphosphate (EC 2.7.7.102, 2.7.7.101; RXN0-5021)
   enzyme: DNA primase [Escherichia coli], encoded by dnaG (b3066); cofactors: Mg2+
- ecdysone + ATP => ecdysone 22-phosphate + ADP + H+ (EC 2.7.1.-; RXN-14755)
   enzyme: ecdysone 22-kinase [Bombyx mori], encoded by eck (Q0PCR8); activated by Mg2+; inhibited by 2-deoxy-20-hydroxyecdysone (competitive), 20-hydroxyecdysone (competitive), 2-deoxyecdysone (competitive), Ca2+; located in cytosol
- cytidine + GTP => H+ + CMP + GDP (EC 2.7.1.48; CYTIDINEKIN-RXN)
   enzyme: cytidine kinase [Escherichia coli], encoded by udk (b2066); inhibited by CTP, 5'-amino-5'-deoxyuridine (competitive), 5'-iodo-5'-deoxyuridine (competitive), 5'-deoxyuridine (competitive), UTP, 5'-azido-5'-deoxyuridine (competitive); located in cytosol
- GTP + dibekacin => dibekacin 2''-phosphate + GDP + H+ (EC 2.7.1.190; RXN-16733)
   enzyme: dibekacin 2''- phosphotransferase [Enterococcus faecalis], encoded by aacA-aphD (EF_A0061)
- taurocyamine + ATP <=> 2 H+ + Nω-phosphotaurocyamine + ADP (EC 2.7.3.4; TAUROCYAMINE-KINASE-RXN)
   enzyme: taurocyamine kinase [Arenicola brasiliensis], encoded by AB186411 (Q4AEC6), AB186412 (Q4AEC5); cofactors: Mg2+
- GTP + dTMP <=> GDP + dTDP (EC 2.7.4.M1; RXN-17141)
   enzyme: dTMP kinase (GTP) [Escherichia phage T7], encoded by 1.7
- α-1,3-D-mannobiose + UDP-α-D-xylose <=> 3-O-(6-O-α-D-xylosylphospho-α-D-mannopyranosyl)-α-D-mannopyranose + UMP + H+ (EC 2.7.8.32; RXN-11812)
   enzyme: 3-O-α-D-mannopyranosyl-α-D-mannopyranose xylosylphosphotransferase [Cryptococcus neoformans], encoded by XPT1 (D0U690); cofactors: Mn2+
- an insertion sequence element IS30 <=> an insertion sequence IS30 with integrated transposon (EC 2.7.7.-; RXN0-5131)
   enzyme: transposase [Escherichia coli], encoded by insI1 (b0256); located in cytosol
- a [protein]-N6-D-erythrulosyl-L-lysine + ATP <=> a [protein]-N6-(O3)-phospho-D-erythrulosyl-L-lysine + ADP + H+ (EC 2.7.1.-; RXN-12006)
   enzyme: protein-erythrulosamine 3-kinase [Homo sapiens], encoded by FN3K (Q9H479)
- ATP + a [pyruvate dehydrogenase E1 α subunit]-L-serine => ADP + a [pyruvate dehydrogenase E1 α subunit]-L-serine phosphate + H+ (EC 2.7.11.2; 2.7.11.2-RXN)
   enzyme: pyruvate dehydrogenase kinase [Ascaris suum], encoded by U94519 (O02623); activated by NADH, acetyl-CoA
- a [protein]-N6-D-ribulosyl-L-lysine + ATP => a [protein]-N6-(3-O-phospho-D-ribulosyl)-L-lysine + ADP + H+ (EC 2.7.1.172; RXN-12003)
   enzyme: protein-ribulosamine 3-kinase [Homo sapiens], encoded by FN3KRP (Q9HA64)
- an apo-[VibB aryl-carrier protein] + coenzyme A => a holo-[VibB aryl-carrier protein] + adenosine 3',5'-bisphosphate + H+ (EC 2.7.8.7; RXN-10994)
   enzyme: holo-[acyl-carrier-protein] synthase [Vibrio cholerae], encoded by vibD (Q9RCF2)
- GTP + kanamycin A => kanamycin A 2''-phosphate + GDP + H+ (EC 2.7.1.190; RXN-16730)
   enzyme: kanamycin A 2''- phosphotransferase [Enterococcus faecalis], encoded by aacA-aphD (EF_A0061)
- N-acetyl-D-glucosamine + ATP => N-acetyl-α-D-glucosamine 1-phosphate + ADP + H+ (EC 2.7.1.162, 2.7.1.221; RXN-18662)
   enzyme: N-acetyl-D-glucosamine 1-kinase [Pseudomonas putida], encoded by amgK (PP_0405)
- 3 ATP => pppA2'p5'A2'p5'A + 2 diphosphate (EC 2.7.7.84; RXN-13648)
   enzyme: 2'-5' oligoadenylate synthetase [Homo sapiens], encoded by OAS2 (P29728); located in membrane
   enzyme: 2'-5' oligoadenylate synthetase [Homo sapiens], encoded by OAS1 (P00973); located in cytoplasm
   enzyme: 2'-5' oligoadenylate synthetase [Homo sapiens], encoded by OAS3 (P/OKcl.4)
- a PII protein + UTP => a uridylylated PII protein + diphosphate (EC 2.7.7.59; URITRANS-RXN)
   enzyme: [protein-PII] uridylyltransferase [Escherichia coli], encoded by glnD (b0167); cofactors: Mn2+, Mg2+; inhibited by L-glutamine
- a [protein]-N6-D-psicosyl-L-lysine + ATP => a [protein]-N6-(O3)-phospho-D-psicosyl-L-lysine + ADP + H+ (EC 2.7.1.-; RXN-12004)
   enzyme: protein-psicosamine 3-kinase [Homo sapiens], encoded by FN3KRP (Q9HA64)
- an isocitrate dehydrogenase + ATP <=> a phosphorylated isocitrate dehydrogenase + ADP (EC 2.7.11.5; PHOSICITDEHASE-RXN)
   enzyme: isocitrate dehydrogenase kinase [Escherichia coli], encoded by aceK (b4016); cofactors: Mg2+; inhibited by phosphoenolpyruvate, 3-phospho-D-glycerate, 2-oxoglutarate, glyoxylate, AMP, β-D-fructofuranose 6-phosphate, citrate, isocitrate (competitive), ADP, NADPH (competitive), NADP+, pyruvate, oxaloacetate
- a [glutamine-synthetase]-L-tyrosine + ATP => a [glutamine synthetase]-O4-(5'-adenylyl)-L-tyrosine + diphosphate (EC 2.7.7.42; GSADENYLATION-RXN)
   enzyme: glutamine synthetase adenylyltransferase [Escherichia coli], encoded by glnE (b3053); cofactors: Mg2+; activated by L-glutamine, PROTEIN-PII; inhibited by (S)-malate, phosphoenolpyruvate, 3-phospho-D-glycerate, 2-oxoglutarate, coenzyme A, phosphate, citrate, sulfate, diphosphate, β-D-fructofuranose 6-phosphate, oxaloacetate, β-D-fructose 1,6-bisphosphate; located in cytosol
- 2 GTP => cyclic di-3',5'-guanylate + 2 diphosphate (EC 2.7.7.65; RXN0-5359)
   enzyme: diguanylate cyclase [Escherichia coli], encoded by dgcC (b0385), dgcT (b1025), dgcM (b1341), dgcN (b2604); located in inner membrane (sensu Gram-negative Bacteria)
   enzyme: diguanylate cyclase [Escherichia coli], encoded by dgcZ (b1535); inhibited by Zn2+ (allosteric), cyclic di-3',5'-guanylate (noncompetitive); located in inner membrane (sensu Gram-negative Bacteria), cytosol
   enzyme: diguanylate cyclase [Escherichia coli], encoded by dosC (b1490); located in inner membrane (sensu Gram-negative Bacteria), cytosol
   enzyme: diguanylate cyclase [Escherichia coli], encoded by dgcP (b1794)
- L-arginine + ATP <=> H+ + Nω-phospho-L-arginine + ADP (EC 2.7.3.3; ARGININE-KINASE-RXN)
   enzyme: arginine kinase [Penaeus vannamei], encoded by EU346737 (B0FRF9); activated by ATP; inhibited by D-glucose, 2-oxoglutarate, ATP
- an L-1-phosphatidylethanolamine + α-Kdo-(2->4)-α-Kdo-(2->6)-lipid IVA (E. coli) => a 1,2-diacyl-sn-glycerol + 7-O-[2-aminoethoxy(hydroxy)phosphoryl]-α-D-Kdo-(2→4)-α-D-Kdo-(2→6)-lipid IVA (EC 2.7.8.42; RXN0-4581)
   enzyme: Kdo2-lipid VIA phosphoethanolamine 7''-transferase [Escherichia coli], encoded by eptB (b3546); located in inner membrane (sensu Gram-negative Bacteria)
- α-D-Kdo-(2→4)-α-D-Kdo-(2→6)-lipid A (E. coli) + di-trans,octa-cis-undecaprenyl diphosphate => α-D-Kdo-(2→4)-α-D-Kdo-(2→6)-lipid A 1-diphosphate + di-trans,octa-cis-undecaprenyl phosphate (EC 2.7.4.29; RXN-16281)
   enzyme: Kdo2-lipid A phosphotransferase [Escherichia coli], encoded by lpxT (b2174); located in inner membrane (sensu Gram-negative Bacteria)
- ATP + a [protein] Ser/Thr => ADP + a [protein] (L-serine/L-threonine) phosphate + H+ (EC 2.7.11.d, 2.7.11.11, 2.7.12.1, 2.7.11.12, 2.7.11.17, 2.7.11.1, 2.7.11.13, 2.7.11.22, 2.7.11.21, 2.7.11.34, 2.7.11.31; PROTEIN-KINASE-RXN)
   enzyme: serine/threonine protein kinase [Homo sapiens], encoded by MAPKAPK2 (P49137); located in nucleus
   enzyme: serine/threonine protein kinase [Escherichia coli], encoded by srkA (b3859); located in cytosol
   enzyme: protein kinase [Escherichia coli], encoded by yeaG (b1783); cofactors: Mn2+; located in cytosol
- ATP + a protein containing an (L-serine/L-threonine)-L-proline motif => ADP + a protein containing a phosphorylated (L-serine/L-threonine)-L-proline motif + H+ (EC 2.7.11.24; 2.7.11.24-RXN)
   enzyme: protein kinase [Homo sapiens], encoded by MAPK14 (Q16539)
- a [protein]-N6-D-fructosyl-L-lysine + ATP => a [protein]-N6-(3-O-phospho-D-fructosyl)-L-lysine + ADP + H+ (EC 2.7.1.171; RXN-12005)
   enzyme: protein-fructosamine 3-kinase [Homo sapiens], encoded by FN3K (Q9H479)
- a [glutamine synthetase]-O4-(5'-adenylyl)-L-tyrosine + phosphate => a [glutamine-synthetase]-L-tyrosine + ADP (EC 2.7.7.89; GSDEADENYLATION-RXN)
   enzyme: glutamine synthetase deadenylase [Escherichia coli], encoded by glnE (b3053); cofactors: Mn2+; activated by 2-oxoglutarate, phosphate, UTP, arsenate; inhibited by L-glutamine, diphosphate; located in cytosol
- a phosphorylase b + 2 ATP <=> a phosphorylase a + 2 ADP (EC 2.7.11.19; 2.7.11.19-RXN)
   enzyme: phosphorylase kinase [Homo sapiens], encoded by CALM1 (P0DP23) + PHKG2 (P15735) + PHKB (Q93100) + PHKA2 (P46019), PHKG1 (Q16816) + PHKA1 (P46020) + PHKB (Q93100) + CALM1 (P0DP23); activated by Mg2+ (allosteric), Ca2+ (allosteric)
- ATP + a [protein]-L-histidine => a [protein]-Nπ-phospho-L-histidine + ADP + H+ (EC 2.7.13.1; 2.7.13.1-RXN)
   enzyme: protein-histidine pros kinase [Escherichia coli], encoded by cpxA (b3911)
   enzyme: protein-histidine pros-kinase [Escherichia coli], encoded by cusS (b0570), cpxA (b3911), cpxA
   enzyme: protein-histidine pros-kinase [Escherichia coli], encoded by cusS; located in inner membrane (sensu Gram-negative Bacteria), cytosol, periplasm (sensu Gram-negative Bacteria)
- phosphoenolpyruvate + an [HPr]-L-histidine => pyruvate + an [HPr protein]-Nπ-phospho-L-histidine (EC 2.7.3.9; 2.7.3.9-RXN)
   enzyme: Phosphoenolpyruvate-protein phosphotransferase [Escherichia coli], encoded by ptsI (b2416); located in cytosol
- 5'-phospho-ribonucleotide-[tRNAHis] + ATP + GTP + H2O => 5'-phospho-guanosine-ribonucleotide-[tRNAHis] + AMP + 2 diphosphate + H+ (EC 2.7.7.79; RXN-12502)
   enzyme: tRNAHis guanylyltransferase [Saccharomyces cerevisiae], encoded by THG1 (YGR024C); cofactors: Mg2+
- 2'-deoxyadenosine + UTP <=> H+ + dAMP + UDP (EC 2.7.1.74; RXN-14099)
   enzyme: 2'-deoxyadenosine kinase (UTP) [Homo sapiens], encoded by DCK (P27707); located in nucleus
- CDP-ribitol + Gro-P-Gro-P-ManNAc-GlcNAc-PP-undecaprenol => CMP + (Rib-ol-P)n-(Rib-ol)-P-Gro-P-Gro-P-ManNAc-GlcNAc-PP-undecaprenol + H+ (EC 2.7.8.14; RXN-18380)
   enzyme: Teichoic acid ribitol-phosphate polymerase TarL [Staphylococcus aureus], encoded by tarL (SAOUHSC_00227)
- an L-1-phosphatidyl-sn-glycerol + ATP => 1-(3-sn-phosphatidyl)-sn-glycerol 3-phosphate + ADP + H+ (EC 2.7.1.-; RXN0-5223)
   enzyme: lipid kinase [Escherichia coli], encoded by yegS (b2086); cofactors: Ca2+; located in cytosol
- phosphate + ADP-D-ribose => D-ribose 5-phosphate + H+ + ADP (EC 2.7.7.35; 2.7.7.35-RXN)
   enzyme: ADP-D-ribose phosphorylase, gene not recorded; inhibited by AMP (competitive), ATP (competitive)
- a [protein]-L-histidine + ATP => a [protein]-N-phospho-L-histidine + ADP + H+ (EC 2.7.13.3; 2.7.13.3-RXN)
   enzyme: protein-histidine auto-kinase [Escherichia coli], encoded by zraS (b4003)
   enzyme: protein-histidine autokinase [Escherichia coli], encoded by dpiB (b0619), baeS (b2078), btsS (b2126), dcuS (b4125), ypdA (b2380), basS (b4112)
   enzyme: protein-histidine autokinase [Escherichia coli], encoded by phoR (b0400); located in inner membrane (sensu Gram-negative Bacteria), cytosol
   enzyme: protein histidine autokinase [Escherichia coli], encoded by atoS (b2219); located in inner membrane (sensu Gram-negative Bacteria)
   enzyme: protein-histidine autokinase [Escherichia coli], encoded by envZ (b3404); located in periplasm (sensu Gram-negative Bacteria), cytosol, inner membrane (sensu Gram-negative Bacteria)
   enzyme: protein histidine auto-kinase [Escherichia coli], encoded by barA (b2786)
   enzyme: protein-histidine autokinase [Escherichia coli], encoded by creC (b4399); located in inner membrane (sensu Gram-negative Bacteria)
   enzyme: protein histidine autokinase [Escherichia coli], encoded by arcB (b3210)
   enzyme: histidine kinase [Escherichia coli], encoded by zraS, baeS, basS, dcuS, dpiB
   enzyme: histidine kinase [Escherichia coli], encoded by pyrS, barA, btsS; located in inner membrane (sensu Gram-negative Bacteria)
   enzyme: histidine kinase [Escherichia coli], encoded by arcB, hprS; located in inner membrane (sensu Gram-negative Bacteria), cytosol
   enzyme: histidine kinase [Escherichia coli], encoded by rcsC; located in periplasm (sensu Gram-negative Bacteria), cytosol, inner membrane (sensu Gram-negative Bacteria)
   enzyme: histidine kinase [Escherichia coli], encoded by evgS; located in inner membrane (sensu Gram-negative Bacteria), periplasm (sensu Gram-negative Bacteria), cytosol, inner membrane (sensu Actinobacteria)
   enzyme: histidine kinase [Escherichia coli], encoded by glrK; located in inner membrane (sensu Gram-negative Bacteria), periplasm (sensu Gram-negative Bacteria), cytosol
   enzyme: Sensor protein KdpD [Escherichia coli], encoded by kdpD (b0695); located in periplasm (sensu Gram-negative Bacteria), cytosol, inner membrane (sensu Gram-negative Bacteria)
- a 2'-deoxyribonucleoside 5'-triphosphate + DNAn => DNAn + 2 phosphate (EC 2.7.7.7; RXN-20927)
   enzyme: DNA polymerase [Escherichia coli], encoded by dinB (b0231); located in cytosol
- a purine ribonucleoside 5'-triphosphate + adenosylcobinamide => adenosyl-cobinamide phosphate + a purine ribonucleoside 5'-diphosphate + H+ (EC 2.7.1.156; 2.7.1.156-RXN)
   enzyme: adenosylcobinamide kinase [Pseudomonas denitrificans], encoded by cobP (P29931)
   enzyme: purine triphosphate:adenosylcobinamide phosphotransferase [Salmonella enterica], encoded by cobU (STM2018)
- GTP + AMP <=> GDP + ADP (EC 2.7.4.4; RXN-14074)
   enzyme: AMP kinase (GTP) [Escherichia coli], encoded by adk (b0474); located in cytosol
- ammonium + hydrogencarbonate + ATP <=> carbamoyl phosphate + ADP + H2O + H+ (EC 2.7.2.2; CARBAMATE-KINASE-RXN)
   enzyme: carbamate kinase [Giardia intestinalis], encoded by CBK (O97438)
   enzyme: carbamate kinase, gene not recorded
   enzyme: carbamate kinase [Mycoplasma pneumoniae], encoded by arcC
- D-myo-inositol (1,4,5)-trisphosphate + 2 ATP => D-myo-inositol 1,3,4,5,6-pentakisphosphate + 2 ADP + 2 H+ (EC 2.7.1.151; RXN-13197)
   enzyme: Inositol polyphosphate multikinase [Saccharomyces cerevisiae], encoded by IPK2 (YDR173C)
   enzyme: Inositol polyphosphate multikinase alpha [Arabidopsis thaliana], encoded by IPK2α (At5g07370)
   enzyme: Inositol polyphosphate multikinase beta [Arabidopsis thaliana], encoded by IPK2β (At5g61760)
- a 2'-deoxyribonucleoside 5'-triphosphate + DNAn => diphosphate + DNAn (EC 2.7.7.7; DNA-DIRECTED-DNA-POLYMERASE-RXN)
   enzyme: DNA polymerase [Escherichia coli], encoded by dinB (b0231), dnaE (b0184), polA (b3863); cofactors: Mg2+; located in cytosol
   enzyme: DNA polymerase [Escherichia coli], encoded by polB (b0060); cofactors: Mg2+; inhibited by aphidicolin (competitive); located in cytosol
   enzyme: DNA polymerase [Escherichia coli], encoded by umuC (b1184) + umuD (b1183); located in inner membrane (sensu Gram-negative Bacteria), cytosol
- FAD + a [protein]-L-threonine => a [protein]-FMN-L-threonine + AMP (EC 2.7.1.180; RXN-14461)
   enzyme: flavin transferase [Vibrio cholerae], encoded by apbE (VC0395_A1878); cofactors: Mg2+
- ATP + a fatty acid => an acyl phosphate + ADP (EC 2.7.2.18; RXN-19807)
   enzyme: fatty acid kinase [Staphylococcus aureus], encoded by fakA (SAOUHSC_01193) + fakB1 (Q2G058); cofactors: Mg2+
- validone + ATP => H+ + validone 7-phosphate + ADP (EC 2.7.1.214; RXN-9145)
   enzyme: validone kinase [Streptomyces hygroscopicus], encoded by valC (Q3T6E2)
- guanidinoacetate + ATP <=> H+ + Nω-phosphoguanidinoacetate + ADP (EC 2.7.3.1; GUANIDOACETATE-KINASE-RXN)
   enzyme: guanidinoacetate kinase [Namalycastis sp. ST01], encoded by GK-beta (Q6AW42) + GK-alpha (Q6AW43); cofactors: Mg2+
- an L-1-phosphatidyl-sn-glycerol + an osmoregulated periplasmic glucan <=> an osmoregulated periplasmic glucan with phosphoglycerol substituent + a 1,2-diacyl-sn-glycerol + H+ (EC 2.7.8.20; PGLYCEROLTRANSI-RXN)
   enzyme: phosphoglycerol transferase [Escherichia coli], encoded by mdoB (b4359); cofactors: Mn2+
   enzyme: phosphatidylglycerol--membrane-oligosaccharide glycerophosphotransferase [Escherichia coli], encoded by opgB; located in periplasm (sensu Gram-negative Bacteria), inner membrane (sensu Gram-negative Bacteria)
